Rotenone
Chlorocebus aethiops, Comparative Toxicogenomics Database, MeSH D012402

Effects on cell and tissue processes:
- Rotenone affects ATP metabolic process, in COS Cells (PMID 32949729)
- [Rotenone affects ATP metabolic process] which results in decreased abundance of Adenosine Triphosphate, in COS Cells (PMID 32949729)
- Rotenone results in increased negative regulation of cell population proliferation, in COS Cells (PMID 32949729)
